Drug group: Delavirdine
KEGG drug group DG00662

Class
* Antiviral
* DG01889  Non-nucleoside reverse transcriptase inhibitor (NNRTI)
* DG03107  Anti-HIV agent
* DG01656  HIV reverse transcriptase inhibitor
* Metabolizing enzyme substrate
* DG01633  CYP3A/CYP3A4 substrate
* Metabolizing enzyme inhibitor
* DG02852  CYP3A/CYP3A4 inhibitor

Members
* D07782  Delavirdine (INN)
* D00895  Delavirdine mesylate (USAN); Delavirdine mesilate (JAN)

Comment
* ATC code: J05AG02
